UDP-N-acetyl-alpha-D-glucosamine biosynthesis in Methylococcus capsulatus (strain ATCC 33009 / NCIMB 11132 / Bath)

Class: Nucleotide-sugar biosynthesis

Sub-pathway: N-acetyl-alpha-D-glucosamine 1-phosphate from alpha-D-glucosamine 6-phosphate (route II)
Step 2 of 2: Bifunctional protein GlmU, gene glmU (MCA0014), UniProt Q60CR2, EC 2.7.7.23, 2.3.1.157
  alpha-D-glucosamine 1-phosphate + acetyl-CoA = N-acetyl-alpha-D-glucosamine 1-phosphate + CoA + H(+) [RHEA:13725]
  N-acetyl-alpha-D-glucosamine 1-phosphate + UTP + H(+) = UDP-N-acetyl-alpha-D-glucosamine + diphosphate [RHEA:13509]
  Cofactors: Mg(2+)
  Location: Cytoplasm
  Evidence for the pathway: by sequence model

Sub-pathway: UDP-N-acetyl-alpha-D-glucosamine from N-acetyl-alpha-D-glucosamine 1-phosphate
Step 1 of 1: Bifunctional protein GlmU, gene glmU (MCA0014), UniProt Q60CR2, EC 2.7.7.23, 2.3.1.157
  alpha-D-glucosamine 1-phosphate + acetyl-CoA = N-acetyl-alpha-D-glucosamine 1-phosphate + CoA + H(+) [RHEA:13725]
  N-acetyl-alpha-D-glucosamine 1-phosphate + UTP + H(+) = UDP-N-acetyl-alpha-D-glucosamine + diphosphate [RHEA:13509]
  Cofactors: Mg(2+)
  Location: Cytoplasm
  Evidence for the pathway: by sequence model
